Curated chemical-gene interactions, Comparative Toxicogenomics Database (part 37 of 50)
Organism: Mus musculus

- Resveratrol inhibits the reaction [the compound results in increased expression of TRAF6 protein] (PMID 22925919)
- Resveratrol inhibits the reaction [the compound results in increased ubiquitination of and results in increased activity of TRAF6 protein] (PMID 22925919)
- jujuboside A affects the reaction [[Midazolam co-treated with the compound] affects the expression of TREM2 mRNA] (PMID 37330271)
- [Midazolam co-treated with the compound] affects the expression of TREM2 mRNA (PMID 37330271)
- genipin inhibits the reaction [the compound results in increased expression of TREX1 mRNA] (PMID 22687549)
- (+)-JQ1 compound inhibits the reaction [the compound results in increased expression of TREX1 mRNA] (PMID 25890327)
- [Tetrachlorodibenzodioxin co-treated with the compound] results in increased methylation of TRIO gene (PMID 21212295)
- [the compound co-treated with 2,4-Dichlorophenoxyacetic Acid] results in increased expression of TRP53 mRNA (PMID 33865415)
- [the compound co-treated with 2,4-Dichlorophenoxyacetic Acid] results in increased expression of TRP53 protein (PMID 33865415)
- the compound inhibits the reaction [Indirubin E804 results in decreased expression of TRP53 mRNA] (PMID 23107598)
- notoginsenoside R1 inhibits the reaction [the compound results in increased expression of TRP53 mRNA] (PMID 23170834)
- notoginsenoside R1 inhibits the reaction [the compound results in increased expression of TRP53 protein] (PMID 23170834)
- pifithrin inhibits the reaction [the compound results in increased expression of TRP53 mRNA] (PMID 18550754)
- Dexamethasone inhibits the reaction [the compound results in increased expression of TSLP mRNA] (PMID 35717073)
- Dexamethasone inhibits the reaction [the compound results in increased expression of TSLP protein] (PMID 35717073)
- FK3453 inhibits the reaction [the compound results in increased expression of TSLP mRNA] (PMID 35717073)
- FK3453 inhibits the reaction [the compound results in increased expression of TSLP protein] (PMID 35717073)
- [stearic acid co-treated with the compound] affects the acylation of TUBA1B protein (PMID 33810233)
- methyldithiocarbamate promotes the reaction [the compound results in increased expression of TXNRD2 mRNA] (PMID 19339665)
- jujuboside A affects the reaction [[Midazolam co-treated with the compound] affects the expression of TYROBP mRNA] (PMID 37330271)
- [Midazolam co-treated with the compound] affects the expression of TYROBP mRNA (PMID 37330271)
- Dexamethasone inhibits the reaction [the compound results in increased expression of UBA7 mRNA] (PMID 22185406)
- [Tetrachlorodibenzodioxin co-treated with the compound] results in decreased methylation of UBAC2 gene (PMID 21212295)
- genipin inhibits the reaction [the compound results in increased expression of UBD mRNA] (PMID 22687549)
- Quercetin promotes the reaction [the compound results in increased expression of UBE2A mRNA] (PMID 22185406)
- Dexamethasone inhibits the reaction [the compound results in decreased expression of UBE2D2A mRNA] (PMID 22185406)
- Quercetin inhibits the reaction [the compound results in decreased expression of UBE2D2A mRNA] (PMID 22185406)
- tocotrienol, delta inhibits the reaction [the compound results in decreased expression of UBE2D2A mRNA] (PMID 22185406)
- [Tetrachlorodibenzodioxin co-treated with the compound] results in decreased expression of UBE2L6 mRNA (PMID 21212295)
- [Tetrachlorodibenzodioxin co-treated with the compound] results in increased methylation of UBE2L6 gene (PMID 21212295)
- UNC13D affects the susceptibility to the compound (PMID 21746860)
- genipin inhibits the reaction [the compound results in increased expression of USP18 mRNA] (PMID 22687549)
- (+)-JQ1 compound inhibits the reaction [the compound results in increased expression of USP18 mRNA] (PMID 25890327)
- Esculin inhibits the reaction [the compound results in increased expression of USP7 protein] (PMID 39142713)
- Dexamethasone inhibits the reaction [the compound results in increased expression of USP9 mRNA] (PMID 22185406)
- caryophyllene inhibits the reaction [[the compound co-treated with Dietary Fats] results in increased expression of VCAM1 mRNA] (PMID 28624443)
- caryophyllene inhibits the reaction [[the compound co-treated with Dietary Fats] results in increased expression of VCAM1 protein] (PMID 28624443)
- Cathelicidins inhibits the reaction [[Shiga Toxin 2 co-treated with the compound] results in increased expression of VCAM1 mRNA] (PMID 21731756)
- cordycepin inhibits the reaction [the compound results in increased expression of VCAM1 mRNA] (PMID 21607289)
- Cycloheximide inhibits the reaction [the compound results in increased expression of VCAM1 protein] (PMID 12892526)
- Dactinomycin inhibits the reaction [the compound results in increased expression of VCAM1 protein] (PMID 12892526)
- Dexamethasone inhibits the reaction [the compound results in increased expression of VCAM1 mRNA] (PMID 22185406)
- Fenofibrate inhibits the reaction [the compound results in increased expression of VCAM1 mRNA] (PMID 21300114)
- intybin inhibits the reaction [the compound results in increased expression of VCAM1 mRNA] (PMID 33684389)
- intybin inhibits the reaction [the compound results in increased expression of VCAM1 protein] (PMID 33684389)
- [the compound co-treated with Dietary Fats] results in increased expression of VCAM1 mRNA (PMID 28624443)
- [the compound co-treated with Dietary Fats] results in increased expression of VCAM1 protein (PMID 28624443)
- notoginsenoside R1 inhibits the reaction [the compound results in increased expression of VCAM1 protein] (PMID 23170834)
- pirinixic acid inhibits the reaction [the compound results in increased expression of VCAM1 mRNA] (PMID 21300114)
- [Quercetin co-treated with the compound] results in decreased expression of VCAM1 mRNA (PMID 38823456)
- Quercetin inhibits the reaction [the compound results in increased expression of VCAM1 mRNA] (PMID 22185406)
- [Shiga Toxin 2 co-treated with the compound] results in increased expression of VCAM1 mRNA (PMID 21731756)
- tocotrienol, delta inhibits the reaction [the compound results in increased expression of VCAM1 mRNA] (PMID 22185406)
- 2-(4-morpholinyl)-8-phenyl-4H-1-benzopyran-4-one inhibits the reaction [the compound results in increased expression of VEGFA mRNA] (PMID 34978009)
- 2-(4-morpholinyl)-8-phenyl-4H-1-benzopyran-4-one inhibits the reaction [the compound results in increased expression of VEGFA protein] (PMID 34978009)
- bardoxolone methyl inhibits the reaction [the compound results in increased expression of and results in increased secretion of VEGFA protein] (PMID 26918785)
- Ethylene Chlorohydrin inhibits the reaction [the compound results in increased expression of VEGFA mRNA] (PMID 26962056)
- idelalisib promotes the reaction [the compound results in increased expression of VEGFA mRNA] (PMID 34978009)
- the compound results in increased expression of and results in increased secretion of VEGFA protein (PMID 26918785)
- [Monocrotaline co-treated with the compound] results in increased secretion of VEGFA protein (PMID 21327618)
- Vinyl Chloride metabolite inhibits the reaction [the compound results in increased expression of VEGFA mRNA] (PMID 26962056)
- Latex promotes the reaction [the compound results in increased expression of VWF protein] (PMID 18938192)
- [Tetrachlorodibenzodioxin co-treated with the compound] results in decreased methylation of WBP1 gene (PMID 21212295)
- [Tetrachlorodibenzodioxin co-treated with the compound] results in increased methylation of WSCD1 gene (PMID 21212295)
- Tetrachlorodibenzodioxin inhibits the reaction [the compound results in increased expression of XBP1 mRNA] (PMID 18483191, 19675145)
- Tetrachlorodibenzodioxin inhibits the reaction [the compound results in increased expression of XBP1 protein] (PMID 14600275)
- Tetrachlorodibenzodioxin inhibits the reaction [the compound results in increased splicing of XBP1 mRNA] (PMID 18483191)
- diallyl trisulfide inhibits the reaction [[the compound co-treated with Uric Acid] results in increased secretion of and results in increased activity of XDH protein] (PMID 36796188)
- [the compound co-treated with Uric Acid] results in increased secretion of and results in increased activity of XDH protein (PMID 36796188)
- baicalein inhibits the reaction [[Galactosamine co-treated with the compound] results in decreased activity of XIAP protein] (PMID 20850421)
- [Galactosamine co-treated with the compound] results in decreased activity of XIAP protein (PMID 20850421)
- Silymarin inhibits the reaction [[Galactosamine co-treated with the compound] results in decreased activity of XIAP protein] (PMID 20850421)
- methyldithiocarbamate promotes the reaction [the compound results in increased expression of XPA mRNA] (PMID 19339665)
- the compound promotes the reaction [ZFP36 protein binds to YWHAQ protein] (PMID 15014438)
- [Tetrachlorodibenzodioxin co-treated with the compound] results in increased methylation of ZFP128 gene (PMID 21212295)
- ZFP24 results in increased susceptibility to the compound (PMID 22183946)
- apicidin inhibits the reaction [RU24858 inhibits the reaction [the compound results in increased expression of ZFP36 mRNA]] (PMID 15710351)
- CGP 57380 inhibits the reaction [the compound results in increased expression of ZFP36 protein] (PMID 18032482)
- Dexamethasone inhibits the reaction [the compound results in increased expression of ZFP36 mRNA] (PMID 15710351)
- Dexamethasone inhibits the reaction [the compound results in increased expression of ZFP36 protein] (PMID 15710351)
- [the compound co-treated with Nicotine] results in increased expression of ZFP36 mRNA (PMID 24095726)
- the compound results in increased expression of and results in increased phosphorylation of ZFP36 protein (PMID 15014438)
- Mifepristone inhibits the reaction [RU24858 inhibits the reaction [the compound results in increased expression of ZFP36 mRNA]] (PMID 15710351)
- RU24858 inhibits the reaction [the compound results in increased expression of ZFP36 mRNA] (PMID 15710351)
- RU24858 inhibits the reaction [the compound results in increased expression of ZFP36 protein] (PMID 15710351)
- trichostatin A inhibits the reaction [RU24858 inhibits the reaction [the compound results in increased expression of ZFP36 mRNA]] (PMID 15710351)
- zinc protoporphyrin inhibits the reaction [[Nicotine co-treated with the compound] results in increased expression of ZFP36 mRNA] (PMID 24095726)
- [Tetrachlorodibenzodioxin co-treated with the compound] results in increased methylation of ZSCAN22 gene (PMID 21212295)

Effects on cell and tissue processes:
- the compound affects acetylcholine metabolic process, in Hippocampus (PMID 37815058)
- [the compound affects acetylcholine metabolic process] which results in decreased abundance of Acetylcholine, in Hippocampus (PMID 37815058)
- palmatine inhibits the reaction [[the compound affects acetylcholine metabolic process] which results in decreased abundance of Acetylcholine], in Hippocampus (PMID 37815058)
- diallyl disulfide inhibits the reaction [[[Ethanol co-treated with the compound] results in increased negative regulation of peptidyl-threonine phosphorylation] which results in decreased [acetyl-CoA carboxylase] kinase activity], in Hepatocytes, Cell Line (PMID 35526736)
- [[Ethanol co-treated with the compound] results in increased negative regulation of peptidyl-threonine phosphorylation] which results in decreased [acetyl-CoA carboxylase] kinase activity, in Hepatocytes, Cell Line (PMID 35526736)
- Dexamethasone inhibits the reaction [the compound results in increased activation of protein kinase B activity], in Lung (PMID 35616142)
- fucoxanthin inhibits the reaction [the compound results in increased activation of protein kinase B activity], in Lung (PMID 35616142)
- Fulvestrant inhibits the reaction [notoginsenoside R1 inhibits the reaction [the compound results in decreased activation of protein kinase B activity]], in Myocardium (PMID 23170834)
- the compound results in decreased activation of protein kinase B activity, in Myocardium (PMID 23170834)
- the compound results in decreased activation of protein kinase B activity, in Lung, Telocytes, Cell Line, Transformed (PMID 34978009)
- the compound results in increased activation of protein kinase B activity, in Macrophages, Cell Line (PMID 25818598)
- the compound results in increased activation of protein kinase B activity, in Lung (PMID 23099361, 35616142)
- notoginsenoside R1 inhibits the reaction [the compound results in decreased activation of protein kinase B activity], in Myocardium (PMID 23170834)
- Quercetin inhibits the reaction [the compound results in increased activation of protein kinase B activity], in Lung (PMID 23099361)
- Wortmannin inhibits the reaction [notoginsenoside R1 inhibits the reaction [the compound results in decreased activation of protein kinase B activity]], in Myocardium (PMID 23170834)
- the compound results in increased acute inflammatory response, in Urinary Bladder (PMID 22099998)
- the compound inhibits the reaction [2,4-Dinitrophenol inhibits the reaction [Oligomycins promotes the reaction [Glucose results in decreased aerobic respiration]]], in Macrophages, Cells, Cultured (PMID 26358042)
- the compound inhibits the reaction [2,4-Dinitrophenol inhibits the reaction [Oligomycins results in decreased aerobic respiration]], in Macrophages, Cells, Cultured (PMID 26358042)
- the compound results in decreased aerobic respiration, in Macrophages, Cells, Cultured (PMID 26358042)
- ganoderic acid A inhibits the reaction [the compound results in decreased alkaline phosphatase activity], in Skull, Osteoblasts, Cell Line, Transformed (PMID 39111524)
- [the compound co-treated with Galactosamine] results in increased alkaline phosphatase activity, in Serum (PMID 32453893)
- the compound results in decreased alkaline phosphatase activity, in Skull, Osteoblasts, Cell Line, Transformed (PMID 39111524)
- S-allylcysteine inhibits the reaction [[the compound co-treated with Galactosamine] results in increased alkaline phosphatase activity], in Serum (PMID 32453893)
- [4-hydroxy-3-(4-(2-hydroxyphenyl)phenyl)-6-oxo-7H-thieno(2,3-b)pyridine-5-carbonitrile co-treated with the compound] results in increased AMP-activated protein kinase activity, in Heart (PMID 28096963)
- dorsomorphin inhibits the reaction [[4-hydroxy-3-(4-(2-hydroxyphenyl)phenyl)-6-oxo-7H-thieno(2,3-b)pyridine-5-carbonitrile co-treated with the compound] results in increased AMP-activated protein kinase activity], in Heart (PMID 28096963)
- the compound results in increased AMP-activated protein kinase activity, in Heart (PMID 28096963)
- Dexamethasone inhibits the reaction [[IL10 protein co-treated with the compound] results in increased amylase activity], in Serum (PMID 37177863)
- Dexamethasone inhibits the reaction [the compound results in increased amylase activity], in Serum (PMID 37177863)
- [IL10 protein co-treated with the compound] results in increased amylase activity, in Serum (PMID 37177863)
- the compound results in increased amylase activity, in Serum (PMID 37177863)
- [TLR4 co-treated with TNFRSF1A protein] affects the reaction [the compound results in increased amylase activity], in Serum (PMID 37177863)
- TLR4 protein affects the reaction [[IL10 protein co-treated with the compound] results in increased amylase activity], in Serum (PMID 37177863)
- TLR4 protein affects the reaction [the compound results in increased amylase activity], in Serum (PMID 37177863)
- TLR4 protein affects the reaction [TNFRSF1A protein affects the reaction [[IL10 protein co-treated with the compound] results in increased amylase activity]], in Serum (PMID 37177863)
- TLR4 protein affects the reaction [TNFRSF1A protein affects the reaction [the compound results in increased amylase activity]], in Serum (PMID 37177863)
- TNFRSF1A protein affects the reaction [[IL10 protein co-treated with the compound] results in increased amylase activity], in Serum (PMID 37177863)
- TNFRSF1A protein affects the reaction [the compound results in increased amylase activity], in Serum (PMID 37177863)
- TNFRSF1A protein affects the reaction [TLR4 protein affects the reaction [[IL10 protein co-treated with the compound] results in increased amylase activity]], in Serum (PMID 37177863)
- TNFRSF1A protein affects the reaction [TLR4 protein affects the reaction [the compound results in increased amylase activity]], in Serum (PMID 37177863)
- [TNFRSF1A protein co-treated with TLR4 protein] affects the reaction [[IL10 protein co-treated with the compound] results in increased amylase activity], in Serum (PMID 37177863)
- Donepezil inhibits the reaction [the compound results in increased apoptotic chromosome condensation], in Neocortex (PMID 34874107)
- Donepezil inhibits the reaction [the compound results in increased apoptotic chromosome condensation], in Hippocampus (PMID 34874107)
- Drugs, Chinese Herbal inhibits the reaction [the compound results in increased apoptotic chromosome condensation], in Neocortex (PMID 34874107)
- Drugs, Chinese Herbal inhibits the reaction [the compound results in increased apoptotic chromosome condensation], in Hippocampus (PMID 34874107)
- the compound results in increased apoptotic chromosome condensation, in Neocortex (PMID 34874107)
- the compound results in increased apoptotic chromosome condensation, in Hippocampus (PMID 34874107)
- [Galactosamine co-treated with the compound] results in increased apoptotic DNA fragmentation, in Liver (PMID 17602819)
- [the compound co-treated with Simvastatin] results in increased apoptotic DNA fragmentation, in Macrophages, Cell Line (PMID 16325779)
- Melatonin inhibits the reaction [[Galactosamine co-treated with the compound] results in increased apoptotic DNA fragmentation], in Liver (PMID 17602819)
- 3-(3-pyridinyl)-1-(4-pyridinyl)-2-propen-1-one inhibits the reaction [the compound results in increased apoptotic process], in Myocardium (PMID 30776389)
- anemoside B4 inhibits the reaction [the compound results in increased apoptotic process], in Hepatocytes, Cells, Cultured (PMID 34051206)
- Aspirin inhibits the reaction [the compound results in decreased apoptotic process], in Neutrophils (PMID 16936242)
- [CCR5 gene mutant form results in increased susceptibility to the compound] which results in increased apoptotic process, in Kidney (PMID 26055553)
- [CCR5 gene mutant form results in increased susceptibility to the compound] which results in increased apoptotic process, in Kidney, Cells, Cultured (PMID 26055553)
- Cyclosporine inhibits the reaction [[the compound co-treated with IFNG protein] results in increased apoptotic process], in Macrophages, Peritoneal, Cells, Cultured (PMID 10205001)
- epigallocatechin gallate inhibits the reaction [the compound results in increased apoptotic process], in Endometrium (PMID 36056792)
- Ethylene Chlorohydrin inhibits the reaction [the compound results in increased apoptotic process], in Liver, Hepatocytes (PMID 31499194)
- farnesyl pyrophosphate inhibits the reaction [[Simvastatin co-treated with the compound] results in increased apoptotic process], in Macrophages, Cell Line (PMID 16325779)
- [Galactosamine co-treated with the compound] results in increased apoptotic process, in Liver (PMID 17602819, 21146893, 31445927)
- geranylgeranyl pyrophosphate inhibits the reaction [[Simvastatin co-treated with the compound] results in increased apoptotic process], in Macrophages, Cell Line (PMID 16325779)
- idelalisib promotes the reaction [[Galactosamine co-treated with the compound] results in increased apoptotic process], in Liver (PMID 31445927)
- [the compound co-treated with Cannabidiol analog] results in increased apoptotic process, in RAW 264.7 Cells (PMID 30796934)
- [the compound co-treated with Cannabidiol] results in increased apoptotic process, in RAW 264.7 Cells (PMID 30796934)
- [[the compound co-treated with IFNG protein] results in increased abundance of Nitric Oxide] which results in increased apoptotic process, in Macrophages, Peritoneal, Cells, Cultured (PMID 10205001)
- [the compound co-treated with IFNG protein] results in increased apoptotic process, in Macrophages, Peritoneal, Cells, Cultured (PMID 10205001)
- [the compound co-treated with Simvastatin] results in increased apoptotic process, in Macrophages, Cell Line (PMID 16325779)
- [the compound co-treated with Tetrachlorodibenzodioxin] results in increased apoptotic process, in Liver (PMID 12878042)
- the compound inhibits the reaction [Daunorubicin results in increased apoptotic process], in Colon, Cell Line, Tumor (PMID 18789402)
- the compound inhibits the reaction [Oxaliplatin results in increased apoptotic process], in Colon, Cell Line, Tumor (PMID 18789402)
- the compound results in decreased apoptotic process, in Neutrophils (PMID 16936242)
- the compound results in increased apoptotic process, in Thymus Gland (PMID 7673702)
- the compound results in increased apoptotic process, in Kidney Tubules, Epithelial Cells (PMID 24561306)
- the compound results in increased apoptotic process, in Myocardium (PMID 30776389, 34289745)
- the compound results in increased apoptotic process, in Liver, Hepatocytes (PMID 31499194)
- the compound results in increased apoptotic process, in Hepatocytes, Cells, Cultured (PMID 34051206)
- the compound results in increased apoptotic process, in Hippocampus, Neurons, Cell Line (PMID 36169195)
- the compound results in increased apoptotic process, in Endometrium (PMID 36056792)
- Melatonin inhibits the reaction [[Galactosamine co-treated with the compound] results in increased apoptotic process], in Liver (PMID 17602819)
- Mevalonic Acid inhibits the reaction [[Simvastatin co-treated with the compound] results in increased apoptotic process], in Macrophages, Cell Line (PMID 16325779)
- MIR141 inhibits the reaction [the compound results in increased apoptotic process], in Myocardium (PMID 34289745)
- Miransertib promotes the reaction [[Galactosamine co-treated with the compound] results in increased apoptotic process], in Liver (PMID 31445927)
- N-(3-(aminomethyl)benzyl)acetamidine inhibits the reaction [[the compound co-treated with IFNG protein] results in increased apoptotic process], in Macrophages, Peritoneal, Cells, Cultured (PMID 10205001)
- palmatine inhibits the reaction [the compound results in increased apoptotic process], in Hippocampus, Neurons, Cell Line (PMID 36169195)
- SB 203580 inhibits the reaction [[CCR5 gene mutant form results in increased susceptibility to the compound] which results in increased apoptotic process], in Kidney, Cells, Cultured (PMID 26055553)
- Sirolimus inhibits the reaction [the compound inhibits the reaction [Daunorubicin results in increased apoptotic process]], in Colon, Cell Line, Tumor (PMID 18789402)
- Sirolimus inhibits the reaction [the compound inhibits the reaction [Oxaliplatin results in increased apoptotic process]], in Colon, Cell Line, Tumor (PMID 18789402)
- Sirolimus promotes the reaction [Ethylene Chlorohydrin inhibits the reaction [the compound results in increased apoptotic process]], in Liver, Hepatocytes (PMID 31499194)
- Sodium Salicylate inhibits the reaction [the compound results in decreased apoptotic process], in Neutrophils (PMID 16936242)
- Tacrolimus inhibits the reaction [[the compound co-treated with IFNG protein] results in increased apoptotic process], in Macrophages, Peritoneal, Cells, Cultured (PMID 10205001)
- [triptolide co-treated with the compound] results in increased apoptotic process, in Liver (PMID 36328986)
- Ursodeoxycholic Acid analog inhibits the reaction [[Galactosamine co-treated with the compound] results in increased apoptotic process], in Liver (PMID 21146893)
- the compound results in increased arginine catabolic process, in Macrophages, Cell Line (PMID 23415871)
- nickel sulfate promotes the reaction [the compound results in increased arginine catabolic process], in Macrophages, Cell Line (PMID 23415871)
- 3-(5-(2,3-dichlorophenyl)-1H-tetrazol-1-yl)methylpyridine inhibits the reaction [the compound results in increased ATP biosynthetic process], in Kupffer Cells, Cell Line (PMID 24849676)
- Arachidonic Acid inhibits the reaction [the compound results in increased ATP biosynthetic process], in Kupffer Cells, Cell Line (PMID 24849676)
- bafilomycin A inhibits the reaction [the compound results in increased ATP biosynthetic process], in Kupffer Cells, Cell Line (PMID 24849676)
- Brefeldin A inhibits the reaction [the compound results in increased ATP biosynthetic process], in Kupffer Cells, Cell Line (PMID 24849676)
- Flufenamic Acid inhibits the reaction [the compound results in increased ATP biosynthetic process], in Kupffer Cells, Cell Line (PMID 24849676)
- gadolinium chloride inhibits the reaction [the compound results in increased ATP biosynthetic process], in Kupffer Cells, Cell Line (PMID 24849676)
- Glyburide inhibits the reaction [the compound results in increased ATP biosynthetic process], in Kupffer Cells, Cell Line (PMID 24849676)
- the compound results in decreased ATP biosynthetic process, in RAW 264.7 Cells (PMID 30261164)
- the compound results in increased ATP biosynthetic process, in Kupffer Cells, Cell Line (PMID 24849676)
- sesamol inhibits the reaction [the compound results in decreased ATP biosynthetic process], in RAW 264.7 Cells (PMID 30261164)
- zinc protoporphyrin inhibits the reaction [sesamol inhibits the reaction [the compound results in decreased ATP biosynthetic process]], in RAW 264.7 Cells (PMID 30261164)
- ACOD1 protein promotes the reaction [the compound results in decreased ATP generation from ADP], in RAW 264.7 Cells (PMID 26358042)
- the compound inhibits the reaction [Bongkrekic Acid results in decreased ATP generation from ADP], in RAW 264.7 Cells (PMID 26358042)
- the compound inhibits the reaction [Bongkrekic Acid results in decreased ATP generation from ADP], in Macrophages, Cells, Cultured (PMID 26358042)
- the compound results in decreased ATP generation from ADP, in RAW 264.7 Cells (PMID 26358042)
- the compound results in decreased ATP generation from ADP, in Macrophages, Cells, Cultured (PMID 26358042)
- the compound results in decreased ATP hydrolysis activity, in RAW 264.7 Cells (PMID 30261164)
- sesamol inhibits the reaction [the compound results in decreased ATP hydrolysis activity], in RAW 264.7 Cells (PMID 30261164)
- zinc protoporphyrin inhibits the reaction [sesamol inhibits the reaction [the compound results in decreased ATP hydrolysis activity]], in RAW 264.7 Cells (PMID 30261164)
- 3-(1-azepanylsulfonyl)-N-(3-bromphenyl)benzamide inhibits the reaction [[stearic acid co-treated with the compound] affects autophagosome assembly], in RAW 264.7 Cells (PMID 33810233)
- 3-methyladenine inhibits the reaction [[the compound co-treated with Uric Acid] results in increased autophagosome assembly], in RAW 264.7 Cells (PMID 36796188)
- diallyl trisulfide inhibits the reaction [[the compound co-treated with Uric Acid] results in increased autophagosome assembly], in RAW 264.7 Cells (PMID 36796188)
- [the compound co-treated with Uric Acid] results in increased autophagosome assembly, in RAW 264.7 Cells (PMID 36796188)
- [stearic acid co-treated with the compound] affects autophagosome assembly, in RAW 264.7 Cells (PMID 33810233)
- 4-phenylbutyric acid inhibits the reaction [the compound results in increased autophagy], in Lung (PMID 28245985)
- the compound results in increased autophagy, in Lung (PMID 28245985)
- Chlorpyrifos inhibits the reaction [the compound results in increased B cell proliferation], in Spleen, Cells, Cultured (PMID 32120800)
- [the compound co-treated with IL4 protein] results in increased B cell proliferation, in B-Lymphocytes (PMID 36349590)
- the compound results in increased B cell proliferation, in Spleen, Cells, Cultured (PMID 28168795, 32120800)
- the compound results in increased B cell proliferation, in Spleen (PMID 28168795)
- nonylphenol inhibits the reaction [the compound results in increased B cell proliferation], in Spleen, Cells, Cultured (PMID 28168795)
- nonylphenol inhibits the reaction [the compound results in increased B cell proliferation], in Spleen (PMID 28168795)
- Plant Extracts inhibits the reaction [Chlorpyrifos inhibits the reaction [the compound results in increased B cell proliferation]], in Spleen, Cells, Cultured (PMID 32120800)
- Polyphenols inhibits the reaction [Chlorpyrifos inhibits the reaction [the compound results in increased B cell proliferation]], in Spleen, Cells, Cultured (PMID 32120800)
- pseurotin d inhibits the reaction [[the compound co-treated with IL4 protein] results in increased B cell proliferation], in B-Lymphocytes (PMID 36349590)
- the compound affects behavior (PMID 34474083)
- [the compound affects behavior] which results in decreased voluntary musculoskeletal movement (PMID 34474083)
- Memantine inhibits the reaction [the compound affects behavior] (PMID 34474083)
- Memantine inhibits the reaction [[the compound affects behavior] which results in decreased voluntary musculoskeletal movement] (PMID 34474083)
- benzyloxycarbonyl-valyl-alanyl-aspartyl-fluoromethane inhibits the reaction [[triptolide co-treated with the compound] affects bile acid metabolic process], in Serum (PMID 30633930)
- benzyloxycarbonyl-valyl-alanyl-aspartyl-fluoromethane inhibits the reaction [[[triptolide co-treated with the compound] affects bile acid metabolic process] which results in increased secretion of Bile Acids and Salts], in Serum (PMID 30633930)

Compound: Lipopolysaccharides (MeSH D008070)
